Schematic model of the function of resveratrol in colorectal cancer cells
Resveratrol induces p53 in colorectal cancer through SET7/9. Zhonglun Liu, et al. Oncol Lett. 2019 Apr;17(4):3783-3789. PMC6403518, F5

Schematic model of the function of resveratrol in colorectal cancer cells. Resveratrol induces the expression of SET7/9 using an unknown mechanism. SET7/9 methylates p53 at K372 and promotes the p53 transcriptional activity on the PUMA and BAX promoter, which results in apoptosis. In addition to the p53-dependent pathway, resveratrol augments PUMA and BAX expression by activating an unknown signalling pathway. SET7/9, SET domain containing lysine methyltransferase 7/9; Me-, methylation; p53, tumor protein p53; K372, lysine 372; PUMA, Bcl2 binding component 3; BAX, Bcl2 associated X, apoptosis regulator.

Text mining of the figure suggests these Homo sapiens genes: SETD7, BAX, BBC3
